MNXR187608: carboxypeptidase A

Reaction: Peptides-holder + L-Amino-Acids = Carboxypeptidase-A-Substrates + H2O
Not balanced or not checked.
Compounds:
- Peptides-holder (MNXM1091371; seedM:cpd36163), C2H3NO2*2, charge 0, SMILES [*][NH2+][C@@H]([*])C(=O)[O-]
- L-Amino-Acids (MNXM527727; seedM:cpd27352), C2H4NO2*, charge 0, SMILES [*][C@H]([NH3+])C(=O)[O-]
- Carboxypeptidase-A-Substrates (MNXM1091462; seedM:cpd37065), C4H5N2O3*3, charge 0, SMILES [*][NH2+][C@@H]([*])C(=O)N[C@@H]([*])C(=O)[O-]
- H2O (WATER; mnx:WATER), H2O, charge 0, SMILES [H]O[H]
EC numbers: 3.4.17.1 (carboxypeptidase A)

The same reaction in each source database:
- ModelSEED rxn47741: H2O + Carboxypeptidase-A-Substrates = L-Amino-Acids + Peptides-holder
